Organism: Shewanella sp. (strain MR-7)

Member: Bifunctional protein GlmU, gene glmU (Shewmr7_4015), UniProt Q0HPG3, EC 2.7.7.23, 2.3.1.157
  alpha-D-glucosamine 1-phosphate + acetyl-CoA = N-acetyl-alpha-D-glucosamine 1-phosphate + CoA + H(+) [RHEA:13725]
  N-acetyl-alpha-D-glucosamine 1-phosphate + UTP + H(+) = UDP-N-acetyl-alpha-D-glucosamine + diphosphate [RHEA:13509]
  Cofactors: Mg(2+)
  Location: Cytoplasm
  Evidence for the pathway: by sequence model
Member: Lipid-A-disaccharide synthase, gene lpxB (Shewmr7_2695), UniProt Q0HT75, EC 2.4.1.182
  a lipid X + a UDP-2-N,3-O-bis[(3R)-3-hydroxyacyl]-alpha-D-glucosamine = a lipid A disaccharide + UDP + H(+) [RHEA:67828]
  Function: Condensation of UDP-2,3-diacylglucosamine and 2,3-diacylglucosamine-1-phosphate to form lipid A disaccharide, a precursor of lipid A, a phosphorylated glycolipid that anchors the lipopolysaccharide to the outer membrane of the cell.
  Evidence for the pathway: by sequence model
Member: UDP-3-O-acylglucosamine N-acyltransferase, gene lpxD (Shewmr7_2698), UniProt Q0HT72, EC 2.3.1.191
  a UDP-3-O-[(3R)-3-hydroxyacyl]-alpha-D-glucosamine + a (3R)-hydroxyacyl-[ACP] = a UDP-2-N,3-O-bis[(3R)-3-hydroxyacyl]-alpha-D-glucosamine + holo-[ACP] + H(+) [RHEA:53836]
  Evidence for the pathway: by sequence model

Pathway: LPS lipid A biosynthesis (bacterial outer membrane biogenesis) in Shewanella sp. (strain MR-7).
